tributyltin
Magallana gigas, Comparative Toxicogenomics Database, MeSH C011559

Interactions in context:
- tributyltin results in increased activity of [RAR protein binds to RXR protein] (PMID 30639747)

Effects on cell and tissue processes:
- [tributyltin results in increased activity of [RAR protein binds to RXR protein]] which results in increased negative regulation of DNA-templated transcription, in COS Cells (PMID 30639747)
